Very long-chain specific acyl-CoA dehydrogenase, mitochondrial (gene ACADVL, UniProt P48818, BMDBP00870)

Organism: Bos taurus
Type: enzyme
EC: 1.3.8.9, 1.3.8.8
General function: Lipid transport and metabolism
Specific function: Active toward esters of long-chain and very long chain fatty acids such as palmitoyl-CoA, myristoyl-CoA and stearoyl-CoA. Can accommodate substrate acyl chain lengths as long as 24 carbons, but shows little activity for substrates of less than 12 carbons.

Associated metabolites:
FAD

Pathways:
Lipid metabolism; Mitochondrial fatty acid beta-oxidation